MNXR178382: RXN0-1683.ce.maizeexp.GLC_GLC

Reaction: beta-D-glucose [side 1] = beta-D-glucose [side 2]
Mass and charge balanced. Transport between compartments.
Compounds:
- beta-D-glucose (MNXM1364060; chebi:15903), C6H12O6, charge 0, SMILES OC[C@H]1O[C@@H](O)[C@H](O)[C@@H](O)[C@@H]1O

The same reaction in each source database:
- ModelSEED rxn28584 (RXN0-1683.ce.maizeexp.GLC_GLC): beta-D-Glucose [outside] = beta-D-Glucose [inside]
- ModelSEED rxn38743 (TRANS-RXNBWI-115506.cd.maizeexp.GLC_GLC): beta-D-Glucose [inside] = beta-D-Glucose [outside]
